Type: metabolite

Targets:
FFA2 receptor [FFAR2] (agonist, full agonist; pEC50 2.9-4.6; human; PMID 12496283, 12684041, 12711604, 21220428)
FFA3 receptor [FFAR3] (agonist, full agonist; pEC50 3.8-4.9; human; PMID 12496283, 12711604, 14722361, 21220428)
HCA2 receptor [HCAR2] (agonist; pEC50 2.8; human)
histone deacetylase 1 [HDAC1] (inhibitor, inhibition, non-selective; pIC50 4.8; human; PMID 21874153)
histone deacetylase 2 [HDAC2] (inhibitor, inhibition; pIC50 4.9; human; PMID 21874153)
histone deacetylase 3 [HDAC3] (inhibitor, inhibition; pIC50 5.1; human; PMID 21874153)
histone deacetylase 8 [HDAC8] (inhibitor, inhibition; pIC50 4.8; human; PMID 21874153)

Ligand: butyric acid